Pathway figure: Schematic showing the mechanisms by which CO and bilirubin affect VSMC proliferation
Paper: Heme Oxygenases in Cardiovascular Health and Disease. Anita Ayer, et al. Physiol Rev. 2016 Oct;96(4):1449-1508. PMC5504454, F5
Candidate Homo sapiens genes, from OCR of the figure and alias matching: MAPK12, MAPK3, MAPK10, MAPK14, NOX1, MAPK13, MAPK1, MAPK9, YY1, SGCB, MAPK11, MAPK8

Caption: Schematic showing the mechanisms by which CO and bilirubin affect VSMC proliferation. CO has been reported to 1) activate soluble guanylate cyclase (sGC) leading to increased cGMP; 2) decrease cytokine-mediated apoptosis; 3) decrease NADPH oxidase 1 (Nox1) activity; 4) decrease T-type Ca2+ channel activity; 5) increase cell cycle progression through the p38 MAPK pathway; and 6) increase caveolin expression. Bilirubin has been reported to decrease cell cycle progression through hypophosphorylation of retinoblastoma protein (Rb) and by increasing intracellular Ca2+, leading to a decrease in the transcription factor Yin Yang 1 (YY1) and altered transcription of genes important for VSMC cell cycle control.
